MNXR150752: 3-oxo-glutaryl-[acp] methyl ester reductase

Reaction: H(+) + a 3-oxoglutaryl-[acp] methyl ester + NADPH = NADP(+) + a (3R)-3-hydroxyglutaryl-[acp] methyl ester
Mass and charge balanced.
Compounds:
- H(+) (MNXM1; mnx:PROTON), H, charge 1, SMILES [H+]
- a 3-oxoglutaryl-[acp] methyl ester (MNXM725936; metacycM:3-Ketoglutaryl-ACP-methyl-ester), C20H31N3O12PS*2, charge -1, SMILES [*]N[C@@H](COP(=O)([O-])OCC(C)(C)[C@@H](O)C(=O)NCCC(=O)NCCSC(=O)CC(=O)CC(=O)OC)C([*])=O
- NADPH (MNXM738702; chebi:57783), C21H26N7O17P3, charge -4, SMILES NC(=O)C1=CN([C@@H]2O[C@H](COP(=O)([O-])OP(=O)([O-])OC[C@H]3O[C@@H](N4C=NC5=C4N=CN=C5N)[C@H](OP(=O)([O-])[O-])[C@@H]3O)[C@@H](O)[C@H]2O)C=CC1
- NADP(+) (MNXM5; chebi:58349), C21H25N7O17P3, charge -3, SMILES NC(=O)C1=CC=C[N+]([C@@H]2O[C@H](COP(=O)([O-])OP(=O)([O-])OC[C@H]3O[C@@H](N4C=NC5=C4N=CN=C5N)[C@H](OP(=O)([O-])[O-])[C@@H]3O)[C@@H](O)[C@H]2O)=C1
- a (3R)-3-hydroxyglutaryl-[acp] methyl ester (MNXM741742; metacycM:3-Hydroxyglutaryl-ACP-methyl-ester), C20H33N3O12PS*2, charge -1, SMILES [*]N[C@@H](COP(=O)([O-])OCC(C)(C)[C@@H](O)C(=O)NCCC(=O)NCCSC(=O)C[C@H](O)CC(=O)OC)C([*])=O
EC numbers: 1.1.1.100 (3-oxoacyl-[acyl-carrier-protein] reductase)

The same reaction in each source database:
- MetaCyc RXN-11476 (3-oxo-glutaryl-[acp] methyl ester reductase): a (3R)-3-hydroxyglutaryl-[acp] methyl ester + NADP+ <= a 3-oxoglutaryl-[acp] methyl ester + NADPH + H+
- ModelSEED rxn21857 (3-oxo-glutaryl-[acp] methyl ester reductase; RXN-11476.c): NADPH + H+ + 3-Ketoglutaryl-ACP-methyl-ester = NADP + 3-Hydroxyglutaryl-ACP-methyl-ester
- ModelSEED rxn38331 (3-oxo-glutaryl-[acp] methyl ester reductase; RXN-11476.d): NADPH + H+ + 3-Ketoglutaryl-ACP-methyl-ester = NADP + 3-Hydroxyglutaryl-ACP-methyl-ester
- ModelSEED rxn38332 (3-oxo-glutaryl-[acp] methyl ester reductase; RXN-11476.m): NADPH + H+ + 3-Ketoglutaryl-ACP-methyl-ester = NADP + 3-Hydroxyglutaryl-ACP-methyl-ester
- ModelSEED rxn38333 (3-oxo-glutaryl-[acp] methyl ester reductase; RXN-11476.n): NADPH + H+ + 3-Ketoglutaryl-ACP-methyl-ester = NADP + 3-Hydroxyglutaryl-ACP-methyl-ester
